# UBR3
Organism: Homo sapiens
Identifier: Q6ZT12
Protein name: E3 ubiquitin-protein ligase UBR3

Regulation collected from pathway and interaction resources:
- Binding partners, no direction known: UBE2A [Lit-BM-17, SPIKE; PMID 19549727, 21816346, 25582440]; UBE2B [Lit-BM-17, SPIKE; PMID 19549727, 21816346, 25582440]

Intercellular roles and location: intracellular, transmembrane